A lipid-related gene of Caenorhabditis elegans (LIPID MAPS Proteome Database).

Similarity: Belongs to the short-chain dehydrogenases/reductases (SDR) family.
GO function: long-chain-fatty-acyl-CoA reductase activity (IDA); testosterone dehydrogenase [NAD(P)] activity (IDA)
GO process: androgen metabolic process (IMP); estrogen metabolic process (IMP); long-chain fatty acid biosynthetic process (IDA); molting cycle, collagen and cuticulin-based cuticle (IMP); oxidation-reduction process (IDA); steroid biosynthetic process (IDA)
GO component: apical cortex (IDA); endoplasmic reticulum (IDA)
Domains: Glucose/ribitol dehydrogenase; NAD(P)-binding domain; Short-chain dehydrogenase/reductase SDR; Short-chain dehydrogenase/reductase, conserved site

This is let-767, Protein LET-767 (Caenorhabditis elegans).